# The Entropy-driven Translocation of Disordered Proteins through the Gram-positive Bacterial Cell Wall (EdT) Family (TC 1.O.8)

Transporter Classification Database family. Class 1: Channels/Pores; subclass 1.O: .

The Entropy-driven Translocation of Disordered Proteins through the Gram-positive Bacterial Cell Wall (EdT) Family In Gram-positive bacteria, a thick cross-linked cell wall separates the membrane from the extracellular space. Some surface-exposed proteins, such as the Listeria monocytogenes actin nucleation-promoting factor, ActA, remain associated with the bacterial membrane but somehow thread through tens of nanometres of cell wall to expose their amino termini to the exterior. Halladin et al. 2021 reported that entropy enables the translocation of disordered transmembrane proteins through the Gram-positive cell wall. They described a physical model, which predicts that the entropic constraint imposed by a thin periplasm is sufficient to drive the translocation of an intrinsically disordered protein such as ActA across a porous barrier similar to a peptidoglycan cell wall. They experimentally validated their model and showed that ActA translocation depends on the cell-envelope dimensions and the disordered-protein length, and that translocation is reversible. Disordered regions of eukaryotic proteins can translocate Gram-positive cell walls via entropy. They proposed that entropic forces are sufficient to drive the translocation of specific proteins to the outer surface (Halladin et al. 2021).